# LTA4H (Leukotriene A-4 hydrolase, P09960), Homo sapiens

Lipid metabolism enzyme curated in SwissLipids (SLP:000001118). Curated reactions: 3.

1. H2O + Leukotriene A4 => Leukotriene B4 (RHEA:22325)
2. H2O + (5S,6S)-epoxy-18(R)-hydroxy-(7E,9E,11Z,14Z,16E)-eicosapentaenoate => resolvin E1 (RHEA:50273)
3. 1 (5S,6S)-epoxy-(18S)-hydroxy-(7E,9E,11Z,14Z,16E)-eicosapentaenoate + 1 H2O => 1 18S-resolvin E1 (RHEA:51989)